FAD(3-) (Homo sapiens): relations recorded in HumanCyc
These relations were computed from reaction records, so a cited paper may support only one of the underlying steps.

FAD(3-) is used to produce adenosine 5'-monophosphate(2-) [PMID 8001561]; riboflavin cyclic 4',5'-phosphate.